Complex: C complex spliceosome
Species: Homo sapiens
Database: CORUM
Description: In eukaryotes, the removal of introns from nascent transcripts is mediated by a highly dynamic, macromolecular machine called the spliceosome.
Functions: mRNA splicing, via spliceosome; spliceosomal complex
Purification: cosedimentation in solution; pull down
Reference: PMID 11991638

Subunits (80):
- ALYREF (Aly/REF export factor): THO complex subunit 4
- AQR (aquarius intron-binding spliceosomal factor): RNA helicase aquarius
- CACTIN (cactin, spliceosome C complex subunit): Splicing factor Cactin
- CDC40 (cell division cycle 40): Pre-mRNA-processing factor 17
- CDC5L (cell division cycle 5 like): Cell division cycle 5-like protein
- CRNKL1 (crooked neck pre-mRNA splicing factor 1): Crooked neck-like protein 1
- CWC15 (CWC15 spliceosome associated protein): Spliceosome-associated protein CWC15 homolog
- CWC22 (CWC22 spliceosome associated protein): Pre-mRNA-splicing factor CWC22 homolog
- CWC27 (CWC27 spliceosome associated cyclophilin): Spliceosome-associated protein CWC27 homolog
- DDX23 (DEAD-box helicase 23): Probable ATP-dependent RNA helicase DDX23
- DDX41 (DEAD-box helicase 41): Probable ATP-dependent RNA helicase DDX41
- DDX5 (DEAD-box helicase 5): Probable ATP-dependent RNA helicase DDX5
- DHX35 (DEAH-box helicase 35): Probable ATP-dependent RNA helicase DHX35
- DHX38 (DEAH-box helicase 38): Pre-mRNA-splicing factor ATP-dependent RNA helicase PRP16
- DHX8 (DEAH-box helicase 8): ATP-dependent RNA helicase DHX8
- EFTUD2 (elongation factor Tu GTP binding domain containing 2): 116 kDa U5 small nuclear ribonucleoprotein component
- EIF4A3 (eukaryotic translation initiation factor 4A3): Eukaryotic initiation factor 4A-III
- ESS2 (ess-2 spliceosome associated protein): Splicing factor ESS-2 homolog
- FRG1 (FSHD region gene 1): Protein FRG1
- GPATCH1 (G-patch domain containing 1): G patch domain-containing protein 1
- HNRNPA1 (heterogeneous nuclear ribonucleoprotein A1): Heterogeneous nuclear ribonucleoprotein A1
- HNRNPA2B1 (heterogeneous nuclear ribonucleoprotein A2/B1): Heterogeneous nuclear ribonucleoproteins A2/B1
- HNRNPA3 (heterogeneous nuclear ribonucleoprotein A3): Heterogeneous nuclear ribonucleoprotein A3
- HNRNPC (heterogeneous nuclear ribonucleoprotein C): Heterogeneous nuclear ribonucleoproteins C1/C2
- HNRNPF (heterogeneous nuclear ribonucleoprotein F): Heterogeneous nuclear ribonucleoprotein F
- HNRNPH1 (heterogeneous nuclear ribonucleoprotein H1): Heterogeneous nuclear ribonucleoprotein H
- HNRNPK (heterogeneous nuclear ribonucleoprotein K): Heterogeneous nuclear ribonucleoprotein K
- HNRNPM (heterogeneous nuclear ribonucleoprotein M): Heterogeneous nuclear ribonucleoprotein M
- HNRNPR (heterogeneous nuclear ribonucleoprotein R): Heterogeneous nuclear ribonucleoprotein R
- HNRNPU (heterogeneous nuclear ribonucleoprotein U): Heterogeneous nuclear ribonucleoprotein U
- ISY1 (ISY1 spliceosome associated protein): Pre-mRNA-splicing factor ISY1 homolog
- LSM2 (LSM2 homolog, U6 small nuclear RNA and mRNA degradation associated): U6 snRNA-associated Sm-like protein LSm2
- LSM3 (LSM3 homolog, U6 small nuclear RNA and mRNA degradation associated): U6 snRNA-associated Sm-like protein LSm3
- MAGOH (mago homolog, exon junction complex subunit): Protein mago nashi homolog
- MTREX (Mtr4 exosome RNA helicase): Exosome RNA helicase MTR4
- PABPC1 (poly(A) binding protein cytoplasmic 1): Polyadenylate-binding protein 1
- PLRG1 (pleiotropic regulator 1): Pleiotropic regulator 1
- PNN (pinin, desmosome associated protein): Pinin
- PPIE (peptidylprolyl isomerase E): Peptidyl-prolyl cis-trans isomerase E
- PPIL1 (peptidylprolyl isomerase like 1): Peptidyl-prolyl cis-trans isomerase-like 1
- PPIL3 (peptidylprolyl isomerase like 3): Peptidyl-prolyl cis-trans isomerase-like 3
- PPWD1 (peptidylprolyl isomerase domain and WD repeat containing 1): Peptidylprolyl isomerase domain and WD repeat-containing protein 1
- PRP4K (pre-mRNA processing factor kinase PRP4K): Serine/threonine-protein kinase PRP4 homolog
- PRPF19 (pre-mRNA processing factor 19): Pre-mRNA-processing factor 19
- PRPF6 (pre-mRNA processing factor 6): Pre-mRNA-processing factor 6
- PRPF8 (pre-mRNA processing factor 8): Pre-mRNA-processing-splicing factor 8
- RALY (RALY heterogeneous nuclear ribonucleoprotein): RNA-binding protein Raly
- RBM22 (RNA binding motif protein 22): Pre-mRNA-splicing factor RBM22
- RBM8A (RNA binding motif protein 8A): RNA-binding protein 8A
- RBMX (RNA binding motif protein X-linked): RNA-binding motif protein, X chromosome
- SART1 (spliceosome associated factor 1, recruiter of U4/U6.U5 tri-snRNP): U4/U6.U5 tri-snRNP-associated protein 1
- SF3A1 (splicing factor 3a subunit 1): Splicing factor 3A subunit 1
- SF3A2 (splicing factor 3a subunit 2): Splicing factor 3A subunit 2
- SF3A3 (splicing factor 3a subunit 3): Splicing factor 3A subunit 3
- SF3B1 (splicing factor 3b subunit 1): Splicing factor 3B subunit 1
- SF3B2 (splicing factor 3b subunit 2): Splicing factor 3B subunit 2
- SF3B3 (splicing factor 3b subunit 3): Splicing factor 3B subunit 3
- SLU7 (spliceosome associated SLU7): Pre-mRNA-splicing factor SLU7
- SNRNP200 (small nuclear ribonucleoprotein U5 subunit 200): U5 small nuclear ribonucleoprotein 200 kDa helicase
- SNRNP40 (small nuclear ribonucleoprotein U5 subunit 40): U5 small nuclear ribonucleoprotein 40 kDa protein
- SNRPA1 (small nuclear ribonucleoprotein polypeptide A'): U2 small nuclear ribonucleoprotein A'
- SNRPB (small nuclear ribonucleoprotein polypeptides B and B1): Small nuclear ribonucleoprotein-associated proteins B and B'
- SNRPB2 (small nuclear ribonucleoprotein polypeptide B2): U2 small nuclear ribonucleoprotein B''
- SNRPD1 (small nuclear ribonucleoprotein D1 polypeptide): Small nuclear ribonucleoprotein Sm D1
- SNRPD2 (small nuclear ribonucleoprotein D2 polypeptide): Small nuclear ribonucleoprotein Sm D2
- SNRPD3 (small nuclear ribonucleoprotein D3 polypeptide): Small nuclear ribonucleoprotein Sm D3
- SNRPE (small nuclear ribonucleoprotein polypeptide E): Small nuclear ribonucleoprotein E
- SNRPF (small nuclear ribonucleoprotein polypeptide F): Small nuclear ribonucleoprotein F
- SNRPG (small nuclear ribonucleoprotein polypeptide G): Small nuclear ribonucleoprotein G
- SNW1 (SNW domain containing 1): SNW domain-containing protein 1
- SRRM1 (serine and arginine repetitive matrix 1): Serine/arginine repetitive matrix protein 1
- SRRM2 (serine/arginine repetitive matrix 2): Serine/arginine repetitive matrix protein 2
- SRSF1 (serine and arginine rich splicing factor 1): Serine/arginine-rich splicing factor 1
- SYF2 (SYF2 pre-mRNA splicing factor): Pre-mRNA-splicing factor SYF2
- SYNCRIP (synaptotagmin binding cytoplasmic RNA interacting protein): Heterogeneous nuclear ribonucleoprotein Q
- TFIP11 (tuftelin interacting protein 11): Tuftelin-interacting protein 11
- U2AF1 (U2 small nuclear RNA auxiliary factor 1): Splicing factor U2AF 35 kDa subunit
- WDR83 (WD repeat domain 83): WD repeat domain-containing protein 83
- XAB2 (XPA binding protein 2): Pre-mRNA-splicing factor SYF1
- ZCCHC8 (zinc finger CCHC-type containing 8): Zinc finger CCHC domain-containing protein 8
